Curated chemical-gene interactions, Comparative Toxicogenomics Database
Organism: Homo sapiens

The compound results in increased activity of protein:
- CASP3 (PMID 32382956)

Effects on cell and tissue processes:
- (1-(2-(bis(4-fluorophenyl)methoxy)ethyl)-4-(3-hydroxy-3-phenylpropyl) piperazinyl decanoate) inhibits the reaction [the compound results in decreased aerobic respiration], in Cell Line, Tumor, Mitochondria (PMID 24913801)
- the compound results in decreased aerobic respiration, in Cell Line, Tumor, Mitochondria (PMID 24913801)
- the compound results in increased apoptotic process, in Neurons, Cell Line, Tumor (PMID 32382956)
- the compound results in decreased ATP biosynthetic process, in Hep G2 Cells (PMID 28645576)
- the compound affects ATP metabolic process, in Neurons, Cell Line, Tumor, Intracellular Space (PMID 32382956)
- [the compound affects ATP metabolic process] which results in decreased abundance of Adenosine Triphosphate, in Neurons, Cell Line, Tumor, Intracellular Space (PMID 32382956)
- the compound results in increased autophagy, in Neurons, Cell Line, Tumor (PMID 32382956)
- the compound results in increased cell death, in Hep G2 Cells (PMID 28645576)
- 6-hydroxy-2,5,7,8-tetramethylchroman-2-carboxylic acid inhibits the reaction [the compound results in decreased cellular metabolic process], in Neurons, Cell Line, Tumor (PMID 32382956)
- Acetylcysteine inhibits the reaction [the compound results in decreased cellular metabolic process], in Neurons, Cell Line, Tumor (PMID 32382956)
- benzyloxycarbonyl-isoleucyl-glutamyl-threonyl-aspartic acid fluoromethyl ketone inhibits the reaction [the compound results in decreased cellular metabolic process], in Neurons, Cell Line, Tumor (PMID 32382956)
- benzyloxycarbonyl-leucyl-glutamyl-histidyl-aspartic acid fluoromethyl ketone inhibits the reaction [the compound results in decreased cellular metabolic process], in Neurons, Cell Line, Tumor (PMID 32382956)
- the compound inhibits the reaction [3,4-dimethylmethcathinone results in decreased cellular metabolic process], in Neurons, Cell Line, Tumor (PMID 32382956)
- the compound results in decreased cellular metabolic process, in Neurons, Cell Line, Tumor (PMID 32382956)
- vanoxerine inhibits the reaction [the compound results in decreased cellular metabolic process], in Neurons, Cell Line, Tumor (PMID 32382956)
- the compound results in decreased cellular respiration, in Hep G2 Cells (PMID 28645576)
- the compound affects glutathione metabolic process, in Neurons, Cell Line, Tumor, Intracellular Space (PMID 32382956)
- [the compound affects glutathione metabolic process] which results in decreased abundance of Glutathione, in Neurons, Cell Line, Tumor, Intracellular Space (PMID 32382956)
- the compound results in increased lactate biosynthetic process, in Hepatocytes, Cell Line (PMID 28645576)
- the compound results in increased mitochondrial depolarization, in Neurons, Cell Line, Tumor, Mitochondria (PMID 32382956)
- the compound results in decreased NADH dehydrogenase (ubiquinone) activity, in Hep G2 Cells, Mitochondria (PMID 28645576)
- 6-hydroxy-2,5,7,8-tetramethylchroman-2-carboxylic acid inhibits the reaction [[the compound affects reactive oxygen species metabolic process] which results in increased abundance of Reactive Oxygen Species], in Neurons, Cell Line, Tumor, Intracellular Space (PMID 32382956)
- Acetylcysteine inhibits the reaction [[the compound affects reactive oxygen species metabolic process] which results in increased abundance of Reactive Oxygen Species], in Neurons, Cell Line, Tumor, Intracellular Space (PMID 32382956)
- the compound affects reactive oxygen species metabolic process, in Neurons, Cell Line, Tumor, Intracellular Space (PMID 32382956)
- [the compound affects reactive oxygen species metabolic process] which results in increased abundance of Reactive Oxygen Species, in Neurons, Cell Line, Tumor, Intracellular Space (PMID 32382956)
- the compound results in decreased succinate dehydrogenase (ubiquinone) activity, in Hep G2 Cells, Mitochondria (PMID 28645576)
- the compound results in increased superoxide anion generation, in Hepatocytes, Cell Line (PMID 28645576)

Compound: mephedrone (MeSH C548233)
